Ligand: MRS1132
Type: synthetic organic

Targets:
- A1 receptor [Adora1] (antagonist; pKi 5.6; rat; PMID 8691424)
- A2A receptor [ADORA2A] (antagonist; pKi 4.6; human; PMID 8691424)